A biosynthetic gene cluster
Organism: Stigmatella aurantiaca DW4/3-1 (NCBI taxon 378806)
Biosynthetic class: NRPS, Type I; PKS, Type I
Locus: AF188287.1. Evidence linking the locus to the compound: Knock-out studies
Annotation: completeness complete, quality questionable.

Genes, in cluster order
- mtaA (AAF19809.1; 277 aa, + strand): MtaA. role: activation / processing (shown by knock-out); domain order ACPS
- mtaB (AAF19810.1; 4003 aa, + strand): MtaB. role: scaffold biosynthesis (shown by knock-out); domain order ACP - PKS_KS(Hybrid-KS) - PKS_AT - PKS_AT - PKS_DH - PKS_KR - PKS_PP - PKS_KS(Hybrid-KS) - PKS_AT - PKS_DH - PKS_KR - PKS_PP
- mtaC (AAF19811.1; 1290 aa, + strand): mtaC. role: scaffold biosynthesis; domain order Heterocyclization - AMP-binding - PP-binding
- mtaD (AAF19812.1; 3291 aa, + strand): MtaD. role: scaffold biosynthesis; domain order Heterocyclization - AMP-binding - PCP - PKS_KS(Hybrid-KS) - PKS_AT - PKS_DH2 - PKS_KR - PKS_PP
- mtaE (AAF19813.1; 1947 aa, + strand): MtaE. role: scaffold biosynthesis; domain order PKS_KS(Hybrid-KS) - PKS_AT - oMT - PKS_KR - PKS_PP
- mtaF (AAF19814.1; 1360 aa, + strand): MtaF. role: scaffold biosynthesis; domain order PKS_KS(Hybrid-KS) - PKS_AT - oMT - PKS_PP
- mtaG (AAF19815.1; 1750 aa, + strand): mtaG. role: scaffold biosynthesis; domain order Condensation_LCL - A-OX - PCP - Thioesterase

Assembly line
Module 1 on mtaB (PKS modular): ketosynthase - acyltransferase - ketoreductase (stereochemistry A) - dehydratase - enoylreductase - ACP
Module 2 on mtaB (PKS modular): ketosynthase - acyltransferase - ketoreductase (stereochemistry A) - dehydratase - ACP
Module 3 on mtaC (NRPS type1): condensation (Heterocyclization) - adenylation selecting cysteine [Structure-based inference] - oxidase
Module 4 on mtaD (NRPS type1): condensation (Heterocyclization) - adenylation selecting cysteine - oxidase
Module 5 on mtaD (PKS modular): ketosynthase - acyltransferase - ketoreductase (stereochemistry B) - dehydratase - ACP
Module 6 on mtaE (PKS modular): ketosynthase - acyltransferase - ketoreductase (stereochemistry B) - ACP
Module 7 on mtaF (PKS modular): ketosynthase - acyltransferase - ACP
Module 8 on mtaG (NRPS type1): condensation (LCL) - adenylation selecting glycine [Structure-based inference]

References: PMID 10601310

This cluster makes myxothiazol (MIBiG BGC0001024).

Compounds
- myxothiazol: C25H33N3O3S2, 487.1963 Da; SMILES COC(\C=C\C1=CSC(=N1)C1=CSC(=N1)C(C)\C=C\C=C\C(C)C)C(C)C(\OC)=C/C(N)=O; bioactivity: antifungal, cytotoxic; database ids npatlas:NPA01854